# dCMP
KEGG compound C00239
Also called: Deoxycytidylic acid; Deoxycytidine monophosphate; Deoxycytidylate; 2'-Deoxycytidine 5'-monophosphate

## Properties
- Formula: C9H14N3O7P
- Exact mass: 307.0569
- Mol weight: 307.20

## Reactions
- dCMP + H2O <=> dUMP + Ammonia (R01663, EC 3.5.4.12)
- dCMP + H2O <=> Deoxycytidine + Orthophosphate (R01664, EC 3.1.3.5, 3.1.3.89)
- ATP + dCMP <=> ADP + dCDP (R01665, EC 2.7.4.14, 2.7.4.25)
- ATP + Deoxycytidine <=> ADP + dCMP (R01666, EC 2.7.1.145, 2.7.1.213)
- dCDP + H2O <=> dCMP + Orthophosphate (R01667, EC 3.6.1.12)
- dCTP + H2O <=> dCMP + Diphosphate (R01668, EC 3.6.1.12, 3.6.1.65)
- 5,10-Methylenetetrahydrofolate + H2O + dCMP <=> Tetrahydrofolate + 5-Hydroxymethyldeoxycytidylate (R01669, EC 2.1.2.8)
- 5,10-Methylenetetrahydrofolate + dCMP <=> Dihydrofolate + Deoxy-5-methylcytidylate (R01670, EC 2.1.1.54)
- Nucleoside triphosphate + Deoxycytidine <=> NDP + dCMP (R02321, EC 2.7.1.74)

## Pathways
- Pyrimidine metabolism (map00240)
- Metabolic pathways (map01100)
- Nucleotide metabolism (map01232)

## Classification
- Compounds with biological roles > Nucleic acids > Nucleotides > Deoxyribonucleotides
- Glycosides > N-glycosides

## Cross-references
- CAS: 1032-65-1
- PubChem: 3538
- ChEBI: 15918
- PDB-CCD: DC[PDBj] DCM[PDBj] DNR[PDBj]
- J-GLOBAL: J14.407J
